Reaction: (2S)-2-methylbutanenitrile (MNXM3467) + [Reduced NADPH---hemoprotein reductase] (MNXM728239) + O2 (MNXM735438) = (2R)-2-hydroxy-2-methylbutanenitrile (MNXM726885) + [Oxidized NADPH---hemoprotein reductase] (MNXM729103) + H2O (WATER)
Not balanced or not checked.

The same reaction in each source database:
- KEGG: 2-Methylbutanenitrile + [Reduced NADPH---hemoprotein reductase] + Oxygen <=> (2R)-2-Hydroxy-2-methylbutanenitrile + [Oxidized NADPH---hemoprotein reductase] + H2O

Names: (E)-2-methylbutanal oxime monooxygenase
EC numbers: 1.14.14.41 ((E)-2-methylbutanal oxime monooxygenase)
Source identifiers: KEGG R11640
MetaNetX MNXR163402
